Reaction: beta-D-fructose 1,6-bisphosphate (MNXM1364229) = 4-hydroxy-5-methyl-3-2H-furanone (MNXM1370624)
Not balanced or not checked.

The same reaction in each source database:
- ModelSEED: beta-D-Fructose 1,6-bisphosphate = 4-hydroxy-5-methyl-3-2H-furanone

Names: RXN-9566.c

Source identifiers: ModelSEED rxn25671
MetaNetX MNXR177499
